Diagram depicting the metabolic pathway of testosterone
Arginine vasopressin regulation in pre- and postpubertal male rats by the androgen metabolite 3β-diol. Toni R. Pak, et al. Am J Physiol Endocrinol Metab. 2009 Jun;296(6):E1409-E1413. PMC2692392, F1

Diagram depicting the metabolic pathway of testosterone. Enzymes are shown in italics. Double-sided arrow illustrates the bidirectional catalysis of 5α-dihydrotestosterone (DHT) to 5α-androstane-3α,17β-diol (3α-diol). 3αHSD, 3α-hydroxysteroid oxidoreductase; 17βHSD7, 17β-hydroxysteroid dehydrogenase; 6α-triol, 5α-androstane-3β,6α-17β-triol; 7α-triol, 5α-androstane-3β,7α,17β-triol; CYP7B1, cytochrome P450, family 7, subfamily B, polypeptide 1.

Candidate Homo sapiens genes, from OCR of the figure and alias matching: CYP7B1, AKR1C4, CYP19A1
